Causal activity model. Organism: Xenopus laevis.

1. activity of foxh1.L [PMID 24440151]
   is causally upstream of or within left/right axis specification [PMID 24440151]
2. activity of nodal1.L [PMID 24440151]
   is causally upstream of or within left/right axis specification [PMID 24440151]
3. activity of esr1.L [PMID 24440151]
   is causally upstream of or within left/right axis specification [PMID 24440151]

Gene products: esr1.L, foxh1.L, nodal1.L

Model: XB-ART-48386:A potential molecular pathogenesis of cardiac/laterality defects in Oculo-Facio-Cardio-Dental syndrome PMID:24440151